Pathway figure: Biosynthetic pathways of neurosteroid formation
Paper: The Role of Sex and Sex Hormones in Neurodegenerative Diseases. Elisabetta Vegeto, et al. Endocr Rev. 2020 Apr;41(2):273-319. PMC7156855, F1
Candidate Homo sapiens genes, from OCR of the figure and alias matching: GANAB, CYP11A1, CYP17A1, SLAMF7

Caption: Biosynthetic pathways of neurosteroid formation. HMG-CoA is the precursor for cholesterol synthesis. HMG-CoA reductase catalyzes the production of mevalonic acid from HMG-CoA, with a reaction that is rate-limiting for cholesterol synthesis. Mevalonic acid is then converted via the the mevalonate pathway to lanosterol, which is, in turn, converted to cholesterol via either the Bloch pathway or the Kandutsch–Russell pathway. CYP11A1 (P450 side-chain cleavage, named P450scc in rodents), more expressed in females than in males, catalyzes the conversion of cholesterol to pregnenolone through the first rate-limiting step of de novo steroidogenesis. Further steroid conversions are catalyzed by 3β-HSD, CYP17 (P450c17), 5α-R, and CYP19 (aromatase). Full-line arrows indicate active steroidogenic biosynthetic pathways in the brain. Dashed line arrows represent undetermined steroidogenic biosynthetic pathways. Steroidogenic enzymes are represented by dashed line boxes. The color codes indicate their distribution in brain cells; cyan: neurons; green: microglia; orange: astrocytes.
